Pathway: glycerol degradation via glycerol kinase pathway
Organism: Burkholderia ambifaria (strain MC40-6)

Class: Polyol metabolism

Sub-pathway: sn-glycerol 3-phosphate from glycerol
Step 1 of 1: Glycerol kinase, gene glpK (BamMC406_2603), UniProt B1YWB2, EC 2.7.1.30
  glycerol + ATP = sn-glycerol 3-phosphate + ADP + H(+) [RHEA:21644]
  Regulation: Inhibited by fructose 1,6-bisphosphate (FBP).
  Function: Key enzyme in the regulation of glycerol uptake and metabolism. Catalyzes the phosphorylation of glycerol to yield sn-glycerol 3-phosphate.
  Evidence for the pathway: by sequence model
